Pathway figure: The results of pathway analysis and metabolic disturbances of related metabolites
Paper: Global Metabolomics Reveals the Metabolic Dysfunction in Ox-LDL Induced Macrophage-Derived Foam Cells. Wenjuan Xu, et al. Front Pharmacol. 2017;8:586. PMC5583968, FIGURE 5

Caption: The results of pathway analysis and metabolic disturbances of related metabolites. R03718: Choloyl-CoA: glycine N-choloyltransferase; R03749: (5-L-Glutamyl)-L-amino-acid 5-glutamyltransferase (cyclizing); R00251:5-oxo-L-proline amidohydrolase (ATP-hydrolysing); R02743: (5-L-Glutamyl)-L-amino-acid 5-glutamyltransferase (cyclizing); R03933:20α,22β-Dihydroxycholesterol, ferredoxin: oxygen oxidoreductase (side-chain-cleaving); R02216: Pregnenolone: NAD+ 3-oxidoreductase; RE3114: ω-3 fatty acid metabolism; RE2054: Prostaglandin formation from arachidonate; RE1135:C21-steroid hormone biosynthesis and metabolism; R07111:5,6-EET hydrolase; R03783:pregnenolone,NADPH-hemoprotein reductase: oxygen oxidoreductase (17α-hydroxylating); R02724:Cholesterol,reduced-adrenal-ferredoxin:oxygen oxidoreductase (side-chain-cleaving); R03784: pregnenolone, NADPH-hemoprotein reductase: oxygen oxidoreductase (21-hydroxylating).
